Host Defense against Viral Infection Involves Interferon Mediated Down-Regulation of Sterol Biosynthesis
Host Defense against Viral Infection Involves Interferon Mediated Down-Regulation of Sterol Biosynthesis. Mathieu Blanc, et al. PLoS Biol. 2011 Mar;9(3):e1000598. PMC3050939, F3

Metabolites (shown in inverse print) and inhibitor (Simvastatin) (shown in grey) used to dissect the pathway are indicated: Simvastatin inhibits HMGCR and prevents the synthesis of mevalonate and downstream lipids.

Automatic matches of the figure's words to Homo sapiens gene names (unchecked): HMGCS1, HMGCR, MVK, PMVK, MVD, IDI1, KLHL27, FDPS, GGPS1, FDFT1, DHCR7, RABGGTB, PGGT1B
